# OLR1 (oxidized low density lipoprotein receptor 1)

Organism: Homo sapiens
Source: OmniPath curated transcription factor targets

Targets, with the resources that list them (1):
- POU2F3 (POU class 2 homeobox 3): KEGG
